Pathway figure: Effect of TRPV1 on the proliferation of VSMCs and the formation of smooth muscle cell-derived foam cells
Paper: The role of TRPV1 channels in atherosclerosis. Chenyang Zhang, et al. Channels (Austin). 2020;14(1):141-150. PMC7153790, Figure 2
Possible Homo sapiens genes, matched automatically to the figure's text: TRPV1, EGFR, PRKACG, PRKAR1A, PRKAR2A, PRKAR2B, PRKACA, PRKACB, PRKAR1B, PRKAG2, PRKAA1, PRKAA2, PRKAB1, PRKAB2, PRKAG1, PRKAG3, KRIT1, ABCA1, LRP2

Caption: Effect of TRPV1 on the proliferation of VSMCs and the formation of smooth muscle cell-derived foam cells. Activation of TRPV1 channels in smooth muscle cells can increase Ca2+ inflow, increase the expression of ATP binding box transporter A1 (ABCA1, cholesterol efflux regulatory protein) and reduce the expression of low-density lipoprotein-related protein 1 (LRP 1, cholesterol inflow regulator protein) through CaM- and PKA-dependent mechanisms to promote the outflow of LDL and reduce VSMC lipid storage. It can also activate the autophagy-lysosomal pathway of VSMCs through the AMPK signaling pathway to recover autophagy damage by ox-LDL and ultimately inhibit the formation of foam cells. In addition, activation of TRPV1 can inhibit the proliferation of VSMCs through the cAMP/PKA pathway, and NO can enhance this effect by increasing the cAMP level. TRPV1 activation can inhibit the proliferation and migration of VSMCs by activating the antigrowth adenosine 5ʹ-monophosphate-activated protein kinase (AMPK) signaling pathway. It can also inhibit the Ang II-induced proliferation and migration of VSMCs by deactivating the epidermal growth factor receptor (EGFR)-ERK 1/2 pathway.
